Relations of Homo sapiens ISLR2 in Comparative Toxicogenomics Database, through Pathway Commons
This database curates links between chemicals and genes. Its gene-to-gene pairs are inferred by rule, often only because both genes are linked to the same chemical, so the cited papers may not show a direct effect.

ISLR2 has its state changed by CXCL8 [PMID 25435355, 28238931]; HSPA1A [PMID 25435355, 31730894].
ISLR2 is affected by 2-palmitoylglycerol [PMID 37199045]; 3,3',5,5'-tetrabromobisphenol A [PMID 33476716]; Aflatoxin B2 alpha [PMID 30157460]; acrylamide [PMID 32763439]; aflatoxin B1 [PMID 27153756]; all-trans-retinoic acid [PMID 23724009]; beauvericin [PMID 32407736]; benzo[a]pyrene [PMID 25435355, 27901495]; benzo[e]pyrene [PMID 30157460]; bisphenol A [PMID 32528016, 33476716, 35504463]; doxorubicin [PMID 29803840]; enniatin [PMID 32407736]; gold molecular entity [PMID 34973136]; hexamethylene diisocyanate [PMID 25445006]; hydrogen peroxide [PMID 21179406]; methapyrilene [PMID 30157460]; paracetamol [PMID 26690555, 33387578]; silicon dioxide [PMID 34973136]; tebuconazole [PMID 30458266]; thapsigargin [PMID 22378314]; triclosan [PMID 30510588]; tunicamycin [PMID 22378314].